MNXR170862: reaction in the MetaNetX namespace

Reaction: N-(acetyl)-sphing-4-enine + 1-octadecanoyl-2-(9Z-octadecenoyl)-sn-glycero-3-phospho-L-serine = 2-(9Z-octadecenoyl)-sn-glycero-3-phospho-L-serine + 1-octadecanoyl-N-(acetyl)-sphing-4-enine
Mass and charge balanced.
Compounds:
- N-(acetyl)-sphing-4-enine (MNXM1107513; chebi:46979), C20H39NO3, charge 0, SMILES CCCCCCCCCCCCC/C=C/[C@@H](O)[C@H](CO)NC(C)=O
- 1-octadecanoyl-2-(9Z-octadecenoyl)-sn-glycero-3-phospho-L-serine (MNXM32529; chebi:78260), C42H79NO10P, charge -1, SMILES CCCCCCCC/C=C\CCCCCCCC(=O)O[C@H](COC(=O)CCCCCCCCCCCCCCCCC)COP(=O)([O-])OC[C@H]([NH3+])C(=O)[O-]
- 2-(9Z-octadecenoyl)-sn-glycero-3-phospho-L-serine (MNXM145724; chebi:77342), C24H45NO9P, charge -1, SMILES CCCCCCCC/C=C\CCCCCCCC(=O)O[C@H](CO)COP(=O)([O-])OC[C@H]([NH3+])C(=O)[O-]
- 1-octadecanoyl-N-(acetyl)-sphing-4-enine (MNXM146051; chebi:76074), C38H73NO4, charge 0, SMILES CCCCCCCCCCCCC/C=C/[C@@H](O)[C@H](COC(=O)CCCCCCCCCCCCCCCCC)NC(C)=O

The same reaction in each source database:
- Rhea 57140: 1-octadecanoyl-2-(9Z-octadecenoyl)-sn-glycero-3-phospho-L-serine + N-(acetyl)-sphing-4-enine = 1-octadecanoyl-N-(acetyl)-sphing-4-enine + 2-(9Z-octadecenoyl)-sn-glycero-3-phospho-L-serine
